Organism: Streptomyces coelicolor A3(2)
Source: Abasy Atlas

Activated targets (2):
- relA (SCO1513), GTP pyrophosphokinase: weak evidence
- actII-4 (SCO5085), actinorhodin cluster activator protein: weak evidence

Regulon: SCO3892 regulon
